CCL25: innate immunity interactions
Curated in InnateDB. Organism: Homo sapiens.

- CCL25 interacts with CCRL1 (physical association). biochemical, PMID 10706668; competition binding, PMID 10706668